Pathway figure: Biosynthetic pathway for SGAs in tomato, cultivated eggplant, and other Solanum species
Paper: Short-chain dehydrogenase/reductase governs steroidal specialized metabolites structural diversity and toxicity in the genus Solanum. Prashant D. Sonawane, et al. Proc Natl Acad Sci U S A. 2018 Jun 5;115(23):E5419-E5428. PMC6003347, Fig. 1

Caption: The biosynthetic pathway for SGAs in tomato, cultivated eggplant, and other Solanum species. (A) In the tomato plant, the conversion of dehydrotomatidine to tomatidine was previously predicted to be a single-step reaction driven by a hypothetical hydrogenase enzyme (, ). SI Appendix, Fig. S3, provides a more detailed SGA pathway schematic. (B) In cultivated eggplant, solasodine, an unsaturated aglycone is glycosylated by STEROL ALKALOID GLYCOSYL TRANSFERASEs (SGTs) to produce unsaturated α-solasonine and α-solamargine SGAs (Left). Cultivated eggplant varieties likely lack a GAME25-like enzyme and therefore do not produce saturated SGAs. Some wild Solanum species (e.g., S. dulcamara) produce a saturated soladulcidine aglycone from solasodine and further glycosylate soladulcidine aglycone to soladulcine A and β-soladulcine (saturated SGAs) (Right). This suggests the presence of GAME25 homologs in S. dulcamara (wild Solanum relative) and other Solanum species producing saturated SGAs starting from solasodine.
